LPA4-mediated signaling events

Organism: Homo sapiens
Source: NCI-Nature Pathway Interaction Database lpa4_pathway

Outcomes:
- cAMP biosynthetic process: positive regulators: Adenylyl Cyclase {active}

Steps (the source gives no order; links and order are inferred where one step's product is used by another):

1. Complex assembly
Reaction: LPA + LPA4 (LPAR4) [plasma membrane] -> LPA/LPA4
Where:
  LPA/LPA4 = complex of LPA, LPA4 (LPAR4)
PMID: 12724320
Followed by: step 2, step 5

2.
Reaction: Gs family -> Gs family {active}
Catalyst: LPA/LPA4
Where:
  Gs family = any of GNAS, GNAL
  Gs family {active} = any of GNAS, GNAL
PMID: 16543818
Followed by: step 3

3.
Outputs: cAMP
Catalyst: Gs family {active}
PMID: 12724320
Followed by: step 4

4. Transport with reaction
Reaction: PKA C-alpha (PRKACA) [cytoplasm] -> PKA C-alpha (PRKACA) {active} [nucleus]
Catalyst: cAMP

5.
Reaction: MSK1 (RPS6KA5) -> MSK1 (RPS6KA5) {active}
Catalyst: LPA/LPA4
Positive regulators: the process MAPKKK cascade
PMID: 12763014
Followed by: step 6

6.
Reaction: CREB1 -> CREB1 {active, O-phospho-L-serine at 133}
Takes place in: nucleus
Catalyst: PKA (PRKACA) {active} | MSK1 (RPS6KA5) {active}
PMID: 12763014

7.
Reaction: PKC epsilon (PRKCE) -> PKC epsilon (PRKCE) {active}
Takes place in: cytoplasm
Catalyst: DAG
PMID: 10578131
Followed by: step 8

8.
Reaction: Adenylyl Cyclase -> Adenylyl Cyclase {active}
Catalyst: PKC epsilon (PRKCE) {active} [cytoplasm]
Where:
  Adenylyl Cyclase = any of ADCY3, ADCY6, ADCY1, ADCY9, ADCY7, ADCY5, ADCY2, ADCY4, ADCY8
  Adenylyl Cyclase {active} = any of ADCY3, ADCY6, ADCY1, ADCY9, ADCY7, ADCY5, ADCY2, ADCY4, ADCY8
PMID: 10578131
Followed by: cAMP biosynthetic process

Participating genes (16): ADCY1, ADCY2, ADCY3, ADCY4, ADCY5, ADCY6, ADCY7, ADCY8, ADCY9, CREB1, GNAL, GNAS, LPAR4, PRKACA, PRKCE, RPS6KA5